L-histidine biosynthesis in Caldanaerobacter subterraneus subsp. tengcongensis (strain DSM 15242 / JCM 11007 / NBRC 100824 / MB4) (Thermoanaerobacter tengcongensis)

Class: Amino-acid biosynthesis

Sub-pathway: L-histidine from 5-phospho-alpha-D-ribose 1-diphosphate
Step 1 of 9: ATP phosphoribosyltransferase, gene hisG (TTE2139), UniProt Q8R881, EC 2.4.2.17
  1-(5-phospho-beta-D-ribosyl)-ATP + diphosphate = 5-phospho-alpha-D-ribose 1-diphosphate + ATP [RHEA:18473]
  Location: Cytoplasm
  Evidence for the pathway: by sequence model
Step 1 of 9: ATP phosphoribosyltransferase regulatory subunit, gene hisZ (TTE2140), UniProt Q8R880
  Location: Cytoplasm
  Function: Required for the first step of histidine biosynthesis. May allow the feedback regulation of ATP phosphoribosyltransferase activity by histidine.
  Evidence for the pathway: by sequence model
Step 2 of 9: Histidine biosynthesis bifunctional protein HisIE, gene hisI (TTE2132), UniProt Q8R886, EC 3.5.4.19, 3.6.1.31
  1-(5-phospho-beta-D-ribosyl)-ATP + H2O = 1-(5-phospho-beta-D-ribosyl)-5'-AMP + diphosphate + H(+) [RHEA:22828]
  1-(5-phospho-beta-D-ribosyl)-5'-AMP + H2O = 1-(5-phospho-beta-D-ribosyl)-5-[(5-phospho-beta-D-ribosylamino)methylideneamino]imidazole-4-carboxamide [RHEA:20049]
  Location: Cytoplasm
  Evidence for the pathway: by sequence model
Step 3 of 9: Histidine biosynthesis bifunctional protein HisIE, gene hisI (TTE2132), UniProt Q8R886, EC 3.5.4.19, 3.6.1.31
  1-(5-phospho-beta-D-ribosyl)-ATP + H2O = 1-(5-phospho-beta-D-ribosyl)-5'-AMP + diphosphate + H(+) [RHEA:22828]
  1-(5-phospho-beta-D-ribosyl)-5'-AMP + H2O = 1-(5-phospho-beta-D-ribosyl)-5-[(5-phospho-beta-D-ribosylamino)methylideneamino]imidazole-4-carboxamide [RHEA:20049]
  Location: Cytoplasm
  Evidence for the pathway: by sequence model
Step 4 of 9: 1-(5-phosphoribosyl)-5-[(5-phosphoribosylamino)methylideneamino] imidazole-4-carboxamide isomerase, gene hisA (TTE2134), UniProt Q8R884, EC 5.3.1.16
  1-(5-phospho-beta-D-ribosyl)-5-[(5-phospho-beta-D-ribosylamino)methylideneamino]imidazole-4-carboxamide = 5-[(5-phospho-1-deoxy-D-ribulos-1-ylimino)methylamino]-1-(5-phospho-beta-D-ribosyl)imidazole-4-carboxamide [RHEA:15469]
  Location: Cytoplasm
  Evidence for the pathway: by sequence model
Step 5 of 9: Imidazole glycerol phosphate synthase subunit HisF, gene hisF (TTE2133), UniProt Q8R885, EC 4.3.2.10
  5-[(5-phospho-1-deoxy-D-ribulos-1-ylimino)methylamino]-1-(5-phospho-beta-D-ribosyl)imidazole-4-carboxamide + L-glutamine = D-erythro-1-(imidazol-4-yl)glycerol 3-phosphate + 5-amino-1-(5-phospho-beta-D-ribosyl)imidazole-4-carboxamide + L-glutamate + H(+) [RHEA:24793]
  Location: Cytoplasm
  Function: IGPS catalyzes the conversion of PRFAR and glutamine to IGP, AICAR and glutamate. The HisF subunit catalyzes the cyclization activity that produces IGP and AICAR from PRFAR using the ammonia provided by the HisH subunit.
  Evidence for the pathway: by sequence model
Step 5 of 9: Imidazole glycerol phosphate synthase subunit HisH, gene hisH (TTE2135), UniProt Q8R883, EC 4.3.2.10, 3.5.1.2
  5-[(5-phospho-1-deoxy-D-ribulos-1-ylimino)methylamino]-1-(5-phospho-beta-D-ribosyl)imidazole-4-carboxamide + L-glutamine = D-erythro-1-(imidazol-4-yl)glycerol 3-phosphate + 5-amino-1-(5-phospho-beta-D-ribosyl)imidazole-4-carboxamide + L-glutamate + H(+) [RHEA:24793]
  L-glutamine + H2O = L-glutamate + NH4(+) [RHEA:15889]
  Location: Cytoplasm
  Evidence for the pathway: by sequence model
Step 6 of 9: Imidazoleglycerol-phosphate dehydratase, gene hisB (TTE2136), UniProt P58877, EC 4.2.1.19
  D-erythro-1-(imidazol-4-yl)glycerol 3-phosphate = 3-(imidazol-4-yl)-2-oxopropyl phosphate + H2O [RHEA:11040]
  Location: Cytoplasm
  Evidence for the pathway: by sequence model
Step 7 of 9: Histidinol-phosphate aminotransferase, gene hisC (TTE2137), UniProt Q8R5Q4, EC 2.6.1.9, 2.6.1.38
  L-histidinol phosphate + 2-oxoglutarate = 3-(imidazol-4-yl)-2-oxopropyl phosphate + L-glutamate [RHEA:23744]
  L-histidine + 2-oxoglutarate = 3-(imidazol-5-yl)pyruvate + L-glutamate [RHEA:16565] PMID:22569339
  Cofactors: pyridoxal 5'-phosphate
  Evidence for the pathway: by sequence model
Step 9 of 9: Histidinol dehydrogenase, gene hisD (TTE2138), UniProt Q8R882, EC 1.1.1.23
  L-histidinol + 2 NAD(+) + H2O = L-histidine + 2 NADH + 3 H(+) [RHEA:20641]
  Cofactors: Zn(2+)
  Evidence for the pathway: by sequence model
